The Mitolamban (Mtlbn) Family (TC 8.A.185)
==========================================

Transporter Classification Database family. Class 8: Accessory Factors Involved in Transport; subclass 8.A: Auxiliary transport proteins. 7 transport systems.

8.A.185.1.1  Short transmembrane mitochondrial protein 1, STMP1 or mitolamban, a precursor of 47 aas and 1 TMS. This protein is a regulator of mitochondrial electron transfer Complex III. See family description for details (Makarewich et al. 2022).
Example: STMP1 of Homo sapiens
Protein: NP_001124401.1 - short transmembrane mitochondrial protein 1 precursor - Homo sapiens - 1 TMS

8.A.185.1.2  Short transmembrane mitochondrial protein 1, STMP1, of 56 aas and 1 N-terminal TMS.
Example: STMP1 of Medicago truncatula (barrel medic)
Protein: XP_003604262.1 - short transmembrane mitochondrial protein 1 - Medicago truncatula - 1 TMS

8.A.185.1.3  SLC35A4 upstream open reading frame protein-like of 104 aas and 1 C-terminal TMS.
Example: SLC35A4 of Electrophorus electricus
Protein: XP_026862995.2 - SLC35A4 upstream open reading frame protein-like - Electrophorus electricus - 1 TMS

8.A.185.1.4  Uncharacterized protein of 67 aas and 1 TMS/
Example: UC protein of Dinothrombium tinctorium
Protein: RWS03207.1 - uncharacterized protein B4U79_10093 - Dinothrombium tinctorium - 1 TMS

8.A.185.1.5  Uncharacterized protein of 47 aas and 1 N-terminal TMS.
Example: UCP of Cotesia congregata
Protein: CAD6227532.1 - GSCOCG00001216001-RA-CDS - Cotesia congregata - 1 TMS

8.A.185.1.6  Uncharacterized protein of 43 aas and 1 TMS.
Example: UP of Heterostelium album
Protein: XP_020432384.1 - hypothetical protein PPL_07090 - Heterostelium album PN500

8.A.185.1.7  SLC35A4-MP (microprotein) of 103 aas and 1 TMS. It is an inner mitochondrial membrane microprotein from the SLC35A4 upstream ORF, and it regulates cellular metabolism (Rocha et al. 2024). Upstream ORFs (uORFs) are cis-acting elements that can regulate the translation of downstream ORFs by suppressing downstream translation under basal conditions and, in some cases, increasing downstream translation under stress conditions. Methods have identified uORFs in the 5'-UTRs of approximately half of all mouse and human transcripts. Because the prevailing dogma was that eukaryotic mRNAs produce a single functional protein, the peptides or microproteins, encoded by uORFs were rarely studied. We hypothesized that a uORF in the SLC35A4 mRNA is producing a functional microprotein (SLC35A4-MP) because of its conserved amino acid sequence. The IMM contains the protein machinery crucial for cellular respiration and ATP generation, and loss of function studies with SLC35A4-MP significantly diminish maximal cellular respiration, indicating a vital role for this microprotein in cellular metabolism. The findings add SLC35A4-MP to the growing list of functional microproteins (Rocha et al. 2024).
Example: SLC35A4-MP of Homo sapiens
Protein: L0R6Q1.1 - S35U4_HUMAN RecName: Full=SLC35A4 upstream open reading frame protein; AltName: Full=SLC35A4 microprotein; Short=SLC35A4-MP - Homo sapiens - 1 TMS